MNXR146446: Sucrose-phosphate phosphatase

Reaction: sucrose + phosphate = sucrose 6(F)-phosphate + H2O
Mass and charge balanced.
Compounds:
- sucrose (MNXM1104180; chebi:17992), C12H22O11, charge 0, SMILES OC[C@H]1O[C@@](CO)(O[C@H]2O[C@H](CO)[C@@H](O)[C@H](O)[C@H]2O)[C@@H](O)[C@@H]1O
- phosphate (MNXM9; chebi:43474), HO4P, charge -2, SMILES [H]OP(=O)([O-])[O-]
- sucrose 6(F)-phosphate (MNXM725918; chebi:57723), C12H21O14P, charge -2, SMILES O=P([O-])([O-])OC[C@H]1O[C@@](CO)(O[C@H]2O[C@H](CO)[C@@H](O)[C@H](O)[C@H]2O)[C@@H](O)[C@@H]1O
- H2O (WATER; mnx:WATER), H2O, charge 0, SMILES [H]O[H]
EC numbers: 3.1.3.24 (sucrose-phosphate phosphatase)

The same reaction in each source database:
- BiGG SPP (Sucrose-phosphate phosphatase): Phosphate + Sucrose C12H22O11 = H2O H2O + Sucrose 6-phosphate
- KEGG R00805 (sucrose-6F-phosphate phosphohydrolase): Sucrose 6'-phosphate + H2O <=> Sucrose + Orthophosphate
- MetaCyc SUCROSE-PHOSPHATASE-RXN: sucrose 6F-phosphate + H2O => sucrose + phosphate
- Rhea 19289: sucrose 6(F)-phosphate + H2O = sucrose + phosphate
- SABIO-RK 1150: H2O + Sucrose 6-phosphate = Phosphate + Sucrose
- ModelSEED rxn00578 (sucrose-6F-phosphate phosphohydrolase; R00805; SPP; Sucrose-6-phosphate phosphohydrolase; Sucrose-phosphatase; sucrose 6-phosphate hydrolase; sucrose-6-phosphatase (incorrect); sucrose-6-phosphate phosphatase; sucrose-phosphatase (incorrect); sucrose-phosphate hydrolase; sucrose-phosphate phosphatase; sucrose-phosphate phosphohydrolase): H2O + 6-Phosphosucrose = Phosphate + Sucrose
- ModelSEED rxn31083 (SUCROSE-PHOSPHATASE-RXN; SPP; Sucrose-6-phosphate phosphohydrolase; Sucrose-phosphatase; reac_1328; sucrose 6-phosphate hydrolase; sucrose-6-phosphatase (incorrect); sucrose-6-phosphate phosphatase; sucrose-6F-phosphate phosphohydrolase; sucrose-phosphatase (incorrect); sucrose-phosphate hydrolase; sucrose-phosphate phosphatase; sucrose-phosphate phosphohydrolase): H2O + 6-Phosphosucrose = Phosphate + Sucrose
- ModelSEED rxn31919 (Sucrose-phosphatase; SPP; Sucrose-6-phosphate phosphohydrolase; rxn1551_v; sucrose 6-phosphate hydrolase; sucrose-6-phosphatase (incorrect); sucrose-6-phosphate phosphatase; sucrose-6F-phosphate phosphohydrolase; sucrose-phosphatase (incorrect); sucrose-phosphate hydrolase; sucrose-phosphate phosphatase; sucrose-phosphate phosphohydrolase): H2O + 6-Phosphosucrose = Phosphate + Sucrose
